Reaction: Meromycoloyl-[acp] + Very-long-chain alpha-carboxyacyl-CoA + alpha,alpha-Trehalose <=> Trehalose mycolic-beta-ketoester + CoA + CO2 + Acyl-carrier protein
KEGG reaction R13275

Equation:
Meromycoloyl-[acp] + Very-long-chain alpha-carboxyacyl-CoA + alpha,alpha-Trehalose <=> Trehalose mycolic-beta-ketoester + CoA + CO2 + Acyl-carrier protein

Compounds:
* CoA (C00010, C21H36N7O16P3S)
* CO2 (C00011, CO2)
* Acyl-carrier protein (C00229, HSR)
* alpha,alpha-Trehalose (C01083, C12H22O11)
* Very-long-chain alpha-carboxyacyl-CoA (C22857, C27H43N7O19P3SR)
* Meromycoloyl-[acp Pks13] (C22874, C5H8OSR(R1))
* Trehalose mycolic-beta-ketoester (C22875, C22H36O13R(R1))

Orthologs:
* polyketide synthase 13 (pks13, K12437)

Comment:
* general reaction

References:
* Gavalda S et al. The polyketide synthase Pks13 catalyzes a novel mechanism of lipid transfer in  mycobacteria. Chem Biol 21:1660-9 (2014) PMID:25467124
* Quemard A. New Insights into the Mycolate-Containing Compound Biosynthesis and Transport in  Mycobacteria. Trends Microbiol 24:725-738 (2016) PMID:27268593
* Portevin D et al. A polyketide synthase catalyzes the last condensation step of mycolic acid  biosynthesis in mycobacteria and related organisms. Proc Natl Acad Sci U S A 101:314-9 (2004) PMID:14695899
* Gavalda S et al. The Pks13/FadD32 crosstalk for the biosynthesis of mycolic acids in Mycobacterium tuberculosis. J Biol Chem 284:19255-64 (2009) PMID:19436070
